TMX4 (Homo sapiens): relations recorded in Comparative Toxicogenomics Database

TMX4 is affected by (-)-epigallocatechin 3-gallate [PMID 22079256]; 2,3,7,8-tetrachlorodibenzodioxine [PMID 21632981]; 8-Br-cAMP [PMID 20147733]; FR900359 [PMID 37730182]; N(alpha)-methyl-L-tryptophan [PMID 31054353]; Resveratrol [PMID 19167446]; Vincristine [PMID 23649840]; aflatoxin B1 [PMID 27153756]; all-trans-retinoic acid [PMID 23724009, 33167477]; arsenite(3-) [PMID 23974009]; benzo[a]pyrene [PMID 27901495]; benzo[a]pyrene diol epoxide I [PMID 26238291]; butanal [PMID 26079696]; cadmium atom [PMID 16439709]; chromium(6+) [PMID 30690063]; cisplatin [PMID 22023808, 27594783]; cobalt dichloride [PMID 19376846]; coumestrol [PMID 19167446]; doxorubicin [PMID 29803840]; formaldehyde [PMID 23649840]; isoflavones [PMID 16365062]; methylarsonous acid [PMID 23487506]; nickel sulfate [PMID 22714537]; paracetamol [PMID 25704631, 33387578]; potassium chromate [PMID 22079256, 22714537].
TMX4 is affected by sodium arsenite [PMID 22714537]; tert-butyl hydroperoxide [PMID 15336504]; urethane [PMID 28818685]; valproic acid [PMID 23179753, 25979313].